References for The Polyacrylonitrile Nanofiltration Membrane (PNFM) Family (TC 1.D.275)

Ghahghaei, M., A.T. Kuvarega, and S.S. Hosseini. (2024). Tailoring the characteristics of polyacrylonitrile nanofiltration membranes for nickel removal from wastewater: The influence of binary solvents and pore-forming agents. Water Environ Res 96: e11126.